EC 3.1.4.44: glycerophosphoinositol glycerophosphodiesterase

Other names: sn-glycero(3)phosphoinositol glycerophosphohydrolase; sn-glycero-3-phospho-1-inositol glycerophosphohydrolase
Class: Hydrolases (EC 3.-.-.-) > Acting on ester bonds (EC 3.1.-.-) > Phosphoric diester hydrolases (EC 3.1.4.-)
Reaction catalysed:
- sn-glycero-3-phospho-1D-myo-inositol + H2O = myo-inositol + sn-glycerol 3-phosphate + H(+)
Rhea reactions: sn-glycero-3-phospho-1D-myo-inositol + H2O = myo-inositol + sn-glycerol 3-phosphate + H(+) (RHEA:16501)
Cofactors recorded on its proteins: Mg(2+) (4)

Swiss-Prot proteins (4 in 4 organisms):
- Bos taurus (Bovine): GDE1 (Q3T0T0)
- Homo sapiens (Human): GDE1 (Q9NZC3)
- Mus musculus (Mouse): Gde1 (Q9JL56)
- Rattus norvegicus (Rat): Gde1 (Q9JL55)
